tRNA-PreQ0 (cpd28571) in ModelSEED biochemistry

formula C12H11N5O11P2R2, charge -2; SMILES *OP(=O)([O-])OC[C@H]1O[C@@H](n2cc(C#N)c3c(=O)[nH]c(N)nc32)[C@H](O)[C@@H]1OP(=O)([O-])O*

Synonyms: 7-cyano-7-carbaguanine at position 15 in archaeal tRNA; 7-cyano-7-carbaguanine15 in archaeal tRNA; 7-cyano-7-deazaguanine at position 15 in archaeal tRNA; 7-cyano-7-deazaguanine15 in archaeal tRNA; preQ0 at position 15 in archaeal tRNA; preQ0 at position 15 of an archaeal tRNA; preQ015 in archaeal tRNA

MetaCyc tRNA-PreQ0

Formed in:
- 7-Cyano-7-deazaguanine + Guanine15-in-tRNA-with-GUN-anticodon <=> Guanine + tRNA-PreQ0 (rxn22465, EC 2.4.2.-, 2.4.2.48)
Consumed in:
- H2O + L-Glutamine + tRNA-PreQ0 <=> L-Glutamate + tRNA-archaeosine (rxn22466, EC 2.6.1.-, 2.6.1.97)
- NH3 + tRNA-PreQ0 <=> tRNA-archaeosine (rxn43718)